Organism: Homo sapiens

Complexes listed under this subunit:
1. [this subunit] x2 [PDB; PDB:9dds, PDB:7twd]

Subunit: AAGAB